MNXR129454: amidase

Reaction: L-Methioninoylhydroxamic acid + NH4(+) = hydroxylamine + L-methioninamide
Not balanced or not checked.
Compounds:
- L-Methioninoylhydroxamic acid (MNXM168154; sabiorkM:24926)
- NH4(+) (MNXM729302; chebi:28938), H4N, charge 1, SMILES [H][N+]([H])([H])[H]
- hydroxylamine (MNXM730229; chebi:15429), H3NO, charge 0, SMILES [H]ON([H])[H]
- L-methioninamide (MNXM738618; metacycM:CPD-11637), C5H13N2OS, charge 1, SMILES CSCCC([NH3+])C(N)=O
EC numbers: 3.5.1.4 (amidase)

The same reaction in each source database:
- SABIO-RK 10116: Hydroxylamine + L-Methioninamide = NH3 + L-Methioninoylhydroxamic acid
